Contrast Media
organism not stated, Comparative Toxicogenomics Database, MeSH D003287

Contrast Media results in increased expression of:
- EDN1 (PMID 7967349)
